MNXR169086: reaction in the MetaNetX namespace

Reaction: cytidine(1404) in 16S rRNA + S-adenosyl-L-methionine = 5-methylcytidine(1404) in 16S rRNA + S-adenosyl-L-homocysteine
Not balanced or not checked.
Compounds:
- cytidine(1404) in 16S rRNA (MNXM1090381; rheaG:11894)
- S-adenosyl-L-methionine (MNXM1363767; chebi:59789), C15H23N6O5S, charge 1, SMILES C[S+](CC[C@H]([NH3+])C(=O)[O-])C[C@H]1O[C@@H](N2C=NC3=C2N=CN=C3N)[C@H](O)[C@@H]1O
- 5-methylcytidine(1404) in 16S rRNA (MNXM1090382; rheaG:11895)
- S-adenosyl-L-homocysteine (MNXM1102167; chebi:57856), C14H20N6O5S, charge 0, SMILES NC1=NC=NC2=C1N=CN2[C@@H]1O[C@H](CSCC[C@H]([NH3+])C(=O)[O-])[C@@H](O)[C@H]1O

The same reaction in each source database:
- Rhea 47736: cytidine(1404) in 16S rRNA + S-adenosyl-L-methionine = 5-methylcytidine(1404) in 16S rRNA + S-adenosyl-L-homocysteine + H(+)
